Rab GDP dissociation inhibitor beta (gene GDI2, UniProt P50395, HMDBP01785, locus 10p15); also called GDI-2, Guanosine diphosphate dissociation inhibitor 2, Rab GDI beta

Organism: Homo sapiens
Location: Cytoplasm; Peripheral membrane protein; Membrane
General function: Involved in regulation of GTPase activity
Specific function: Regulates the GDP/GTP exchange reaction of most Rab proteins by inhibiting the dissociation of GDP from them, and the subsequent binding of GTP to them
Domains: GDI (PF00996)

Associated metabolites
Guanosine triphosphate; Guanosine diphosphate

Gene Ontology
Function: rab gdp-dissociation inhibitor activity; gdp-dissociation inhibitor activity; small gtpase regulator activity; gtpase regulator activity; nucleoside-triphosphatase regulator activity; enzyme regulator activity
Process: regulation of biological process; regulation of metabolic process; regulation of gtpase activity; regulation of gtp catabolic process; regulation of purine nucleotide catabolic process; biological regulation; regulation of nucleotide catabolic process; regulation of nucleotide metabolic process; regulation of nucleobase, nucleoside, nucleotide and nucleic acid metabolic process; regulation of cellular metabolic process; establishment of localization; transport; protein transport

References
PMID 15489334, PMID 19608861, PMID 18669648, PMID 19413330, PMID 18083107, PMID 7543319, PMID 11809807, PMID 9434952, PMID 10996854